[protein]-L-glutamate 5-O-methyl ester (cpd41921) in ModelSEED biochemistry

Formed in:
- S-Adenosyl-L-methionine + L-glutamyl-[protein] <=> S-Adenosyl-homocysteine + [protein]-L-glutamate 5-O-methyl ester (rxn49627)
Consumed in:
- H2O + [protein]-L-glutamate 5-O-methyl ester <=> H+ + Methanol + L-glutamyl-[protein] (rxn49533)